Candidate Homo sapiens genes, from OCR of the figure and alias matching: B2M, TAP2, TAP1

Caption: Processing of CD8 ppCT T-cell epitopes. The ppCT signal peptide has a type II orientation (the NH2-terminal region exposed toward the cytosol and the COOH-terminal region facing the endoplasmic reticulum lumen). The ppCT16−25 epitope is processed by SP and SPP independently of TAP, and is released directly into the endoplasmic reticulum (left). After cleavage by SP and SPP, a ppCT1−17 signal peptide fragment is released into the cytoplasm, to be processed by the proteasome/TAP pathway so as to give rise to the ppCT9−17 epitope. The ppCT9−17 epitope may also be generated from a ppCT1−17 signal peptide fragment by cytosolic proteases before transport into the endoplasmic reticulum lumen by TAP (middle). ppCT50−59 and ppCT91−100 epitopes are generated by the TAP/proteasome pathway after retrotranslocation of the pCT precursor protein from the endoplasmic reticulum lumen into the cytosol by the ERAD pathway (right). All generated ppCT epitopes bind within the endoplasmic reticulum to HLA-A2 molecules before externalization to the target cell membrane for recognition and elimination by specific CD8 T lymphocytes. ER, endoplasmic reticulum; MHC-I, MHC-class I; Ub, ubiquitin.
Paper: Recent Advances in Lung Cancer Immunotherapy: Input of T-Cell Epitopes Associated With Impaired Peptide Processing. Marine Leclerc, et al. Front Immunol. 2019;10:1505. PMC6616108, F1
Pathway figure: Processing of CD8 ppCT T-cell epitopes
